# Glutamate Metabolism (SMP0002303, PW002376)

Organism: Saccharomyces cerevisiae
Category: Metabolite Pathway / Metabolic

## Description
The glutamate metabolism in S. cerevisiae happens both inside the mitochondria and the cytosol. The process in the mitochondria starts with asparagine being metabolized into ornithine. Ornithine then reacts with an ornithine aminotransferase resulting in the release of a L-glutamic gamma semialdehyde. This compound then reacts with an aldehyde dehydrogenase resulting in the release of L-glutamic acid. Mitochondrial L-glutamic acid is degraded by reacting with a glutamate dehydrogenase resulting in the release of oxoglutaric acid which is then incorporated into the TCA cycle. The process of glutamate metabolism in the cytosol starts with the synthesis of L-glutamic acid from either L-glutamine or from oxoglutaric acid. 1. L-glutamine reacts with Oxoglutaric acid through a NAD dependent glutamate synthase resulting in the release of glutamic acid 2. Oxoglutaric acid reacts with ammonium through a NADP dependent glutamate dehydrogenase resulting in the release of water and L-glutamic acid 3.Oxoglutaric acid reacts with ammonium through a NADP dependent glutamate dehydrogenase 2 resulting in the release of water and L-glutamic acid The degradation of L-glutamic acid starts with water through an glutamate dehydrogenase resulting in the release of Oxoglutaric acid and ammonium. L-glutamic acid can also be degraded by reacting with a glutamate decarboxylase resulting in the release of GABA. GABA is further degraded by 4-aminobutyrate aminotransferase resulting in the release of succinic acid semialdehyde.This compound is then metabolized into succinic acid through a succinate semialdehyde dehydrogenase

## Proteins
Aldehyde dehydrogenase 2, mitochondrial (ALD2, P32872); Ornithine aminotransferase, mitochondrial (CAR2, P07991); Arginase, mitochondrial (CAR1, P00812); glutamate synthase (GLT1, Q12680); Glutamate dehydrogenase, mitochondrial (GDH2, P33327); NADP-dependent glutamate dehydrogenase 2 (GDH3, P39708); NADP-dependent glutamate dehydrogenase (GDH1, P07262); succinate semialdehyde dehydrogenase 2 (UGA2, P38067); 4-aminobutyrate aminotransferase (UGA1, P17649); Glutamate decarboxylase (GAD1, Q04792)

## Metabolites
4-(Glutamylamino) butanoate; Ammonium; Carbon dioxide; Hydrogen Ion; L-Arginine; L-Glutamic acid; L-Glutamic γ-semialdehyde; L-Glutamine; NAD; NADH; NADP; NADPH; Ornithine; Oxoglutaric acid; Succinic acid; Succinic acid semialdehyde; Urea; Water

## Reactions
1. Water + L-Arginine => Ornithine + Urea; enzyme: Arginase, mitochondrial (CAR1); EC 3.5.3.1
2. Ornithine + Oxoglutaric acid <=> L-Glutamic acid + L-Glutamic γ-semialdehyde; enzyme: Ornithine aminotransferase, mitochondrial (CAR2); EC 2.6.1.13
3. L-Glutamic acid + Water + NAD => NADH + Ammonium + Oxoglutaric acid + Hydrogen Ion; enzyme: Glutamate dehydrogenase, mitochondrial (GDH2); EC 1.4.1.2
4. NADH + Oxoglutaric acid + Hydrogen Ion + L-Glutamine => 2 L-Glutamic acid + NAD; enzyme: glutamate synthase (GLT1); EC 1.4.1.14
5. L-Glutamic acid + Water + NAD => NADH + Ammonium + Oxoglutaric acid + Hydrogen Ion; enzyme: Glutamate dehydrogenase, mitochondrial (GDH2); EC 1.4.1.2
6. Ammonium + Oxoglutaric acid + Hydrogen Ion + NADPH => Water + L-Glutamic acid + NADP; enzyme: NADP-dependent glutamate dehydrogenase (GDH1); EC 1.4.1.4
7. L-Glutamic acid + Hydrogen Ion => Carbon dioxide + 4-(Glutamylamino) butanoate; enzyme: Glutamate decarboxylase (GAD1); EC 4.1.1.15
8. Oxoglutaric acid + 4-(Glutamylamino) butanoate => L-Glutamic acid + Succinic acid semialdehyde; enzyme: 4-aminobutyrate aminotransferase (UGA1); EC 2.6.1.19
9. Water + NADP + Succinic acid semialdehyde => Succinic acid + Hydrogen Ion + NADPH; enzyme: succinate semialdehyde dehydrogenase 2 (UGA2); EC 1.2.1.16
10. Ammonium + Oxoglutaric acid + Hydrogen Ion + NADPH => Water + L-Glutamic acid + NADP; enzyme: NADP-dependent glutamate dehydrogenase 2 (GDH3); EC 1.4.1.4
11. Water + L-Glutamic γ-semialdehyde + NAD => NADH + L-Glutamic acid + 2 Hydrogen Ion; enzyme: proline dehydrogenase (ALD2)

## Regulation
Activation (+): TCA Cycle; Oxoglutaric acid

## Linked pathways
TCA Cycle (SMP0002304); Endocytosis

## References
PMID 9287019, PMID 2570348, PMID 2989290, PMID 9657994, PMID 6094498, PMID 9169875, PMID 24374639, PMID 2824201, PMID 9169871, PMID 1682801, PMID 7901008, PMID 9169867, PMID 8923741, PMID 7836314, PMID 7047525, PMID 2932370, PMID 9169874